Candidate Homo sapiens genes, from OCR of the figure and alias matching: MUC1, IFNG, TBK1, MTOR, HIF1A

Caption: MUC1 promotes RIF by regulating macrophage ROS-SHP2 signaling pathway to up-regulate inflammatory response and inhibit angiogenesis
Paper: MUC1 promotes RIF by regulating macrophage ROS-SHP2 signaling pathway to up-regulate inflammatory response and inhibit angiogenesis. Rongna Liu, et al. Aging (Albany NY). 2024 Feb 28;16(4). PMC10929826, F8
Pathway figure: MUC1 promotes RIF by regulating macrophage ROS-SHP2 signaling pathway to up-regulate inflammatory response and inhibit angiogenesis
